MNXR170596: reaction in the MetaNetX namespace

Reaction: excited state-[aequorin] + CO2 = [aequorin]--dioxetanone
Not balanced or not checked.

The same reaction in each source database:
- Rhea 55888: [aequorin]--dioxetanone = excited state-[aequorin] + CO2
